Data on one enzyme class from the literature (BRENDA) (part 2 of 2)
Reaction: carnitine + NAD+ = 3-dehydrocarnitine + NADH + H+
Natural substrates and products in Bacteria: (R)-(-)-3-hydroxy-4-(trimethylamino)butyrate + NAD+ -> 3-oxo-4-(trimethylamino)butyrate + NADH (i.e. L-carnitine, first step in the oxidative degradation of L-carnitine to glycine betaine) [Uanschou 2005]
Substrates and products in Bacteria: (R)-(-)-3-hydroxy-4-(trimethylamino)butyrate + NAD+ -> 3-oxo-4-(trimethylamino)butyrate + NADH (i.e. L-carnitine) [Uanschou 2005]
Cofactors in Bacteria: NAD+ [Uanschou 2005]
Source tissue in Bacteria: L-carnitine can serve as sole source of energy, carbon, and nitrogen [Uanschou 2005]
Subunits in Bacteria: x * 35000, about, DNA sequence calculation [Uanschou 2005]
Molecular weight in Bacteria: 35000 Da (x * 35000, about, DNA sequence calculation) [Uanschou 2005]
Cloning in Bacteria: the gene encoding the enzyme is localized in a conserved genome region [Uanschou 2005]
Application in Bacteria: diagnostics (the L-carnitine oxidation step can be exploited for spectroscopic L-carnitine determination in biological fluids) [Uanschou 2005]
Natural substrates and products in Alcaligenes sp.: (R)-3-hydroxy-4-trimethylaminobutyrate + NAD+ <=> 3-dehydrocarnitine + NADH + H+ [Hanschmann 1996]
Substrates and products in Alcaligenes sp.: carnitine + NAD+ <=> 3-dehydrocarnitine + NADH + H+ [Hanschmann 1996]
Cofactors in Alcaligenes sp.: NAD+ [Hanschmann 1996]
KM in Alcaligenes sp.: 0.14 mM for NAD+ [Hanschmann 1996]; 9.3 mM for L-carnitine [Hanschmann 1996]
Molecular weight in Alcaligenes sp.: 51000 Da (gel filtration) [Hanschmann 1996]
pH optimum in Alcaligenes sp.: 9 (oxidation of L-carnitine) [Hanschmann 1996]
Temperature optimum in Alcaligenes sp.: 50 °C [Hanschmann 1996]
Substrates and products in Xanthomonas campestris: 3-dehydrocarnitine + NADH + H+ -> carnitine + NAD+ [Arima 2010]; carnitine + NAD+ <=> 3-dehydrocarnitine + NADH + H+ [Arima 2010]
Variants in Xanthomonas campestris: deletion of the C-terminal 5-residue domain abolishes catalytic activity [Arima 2010]
Thermal stability in Xanthomonas campestris: 38 °C (Tm of wild-type) [Arima 2010]
Substrates and products in Xanthomonas campestris pv. translucens: 3-dehydrocarnitine + NADH + H+ -> carnitine + NAD+ [Arima 2010]; carnitine + NAD+ <=> 3-dehydrocarnitine + NADH + H+ [Arima 2010]

Natural substrates and products in Pseudomonas putida IAM 12014: (R)-3-hydroxy-4-trimethylaminobutyrate + NAD+ <=> 3-dehydrocarnitine + NADH + H+ [Lin 1999]
Substrates and products in Pseudomonas putida IAM 12014: carnitine + NAD+ <=> 3-dehydrocarnitine + NADH + H+ [Lin 1999]

Enzyme: EC 1.1.1.108: carnitine 3-dehydrogenase.
Protein in Bacteria: not in gram-positive bacteria [Uanschou 2005]
Names used in Bacteria: L-carnitine dehydrogenase [Uanschou 2005]; L-CDH [Uanschou 2005]
Protein in Alcaligenes sp.: studied in [Hanschmann 1996]
Protein in Xanthomonas campestris: studied in [Arima 2010]
Protein in Xanthomonas campestris pv. translucens: studied in [Arima 2010]

References:
[Hanschmann 1996] Hanschmann, H.; Ehricht, R.; Kleber, H.P. Purification and properties of L(-)-carnitine dehydrogenase from Agrobacterium sp. (1996), Biochim. Biophys. Acta, 1290, 177-183.
[Lin 1999] Lin, S.S.; Miyawaki, O.; Nakamura, K. Continuous production of L-carnitine with NADH regeneration by a nanofiltration membrane reactor with coimmobilized L-carnitine dehydrogenase and glucose dehydrogenase (1999), J. Biosci. Bioeng., 87, 361-364.
[Uanschou 2005] Uanschou, C.; Frieht, R.; Pittner, F. What to learn from a comparative genomic sequence analysis of L-carnitine dehydrogenase (2005), Monatsh. Chem., 136, 1365-1381.
[Arima 2010] Arima, J.; Uesumi, A.; Mitsuzumi, H.; Mori, N. Biochemical characterization of L-carnitine dehydrogenases from Rhizobium sp. and Xanthomonas translucens (2010), Biosci. Biotechnol. Biochem., 74, 1237-1242.